Dipeptide transport system permease protein dppB (dppB, b3543, UniProt P0AEF8)

Organism: Escherichia coli K-12 MG1655
Location: Cell inner membrane; Multi-pass membrane protein
General function: Involved in transporter activity
Specific function: Part of the binding-protein-dependent transport system for dipeptides; probably responsible for the translocation of the substrate across the membrane

Reactions:
Homocarnosine + Adenosine triphosphate + Water => Homocarnosine + Adenosine diphosphate + Phosphate + Hydrogen ion + ADP

Metabolites:
Adenosine triphosphate; ADP; Cysteinylglycine; D-Alanyl-D-alanine; Homocarnosine; Hydrogen ion; L-Ala-D-Glu-meso-A2pm; L-Cystathionine; L-Prolinylglycine; Phosphate; Water

Gene Ontology:
Component: cell part; membrane
Function: transporter activity
Process: establishment of localization; transport

References:
PMID 7536291, PMID 9278503, PMID 15919996, PMID 16738553, PMID 8041620